Reaction: S-adenosyl-L-methionine:2-phytyl-1,4-naphthoquinol C-methyltransferase
KEGG reaction R04994

Equation
Demethylphylloquinol + S-Adenosyl-L-methionine <=> Phylloquinol + S-Adenosyl-L-homocysteine

Compounds
* S-Adenosyl-L-methionine (C00019, C15H22N6O5S)
* S-Adenosyl-L-homocysteine (C00021, C14H20N6O5S)
* Phylloquinol (C03313, C31H48O2)
* Demethylphylloquinol (C21084, C30H46O2)

Substrate-product pairs
* Phylloquinol / Demethylphylloquinol (RC01662)

Pathways
* Ubiquinone and other terpenoid-quinone biosynthesis (map00130)
* Metabolic pathways (map01100)
* Biosynthesis of secondary metabolites (map01110)
* Biosynthesis of cofactors (map01240)

Modules
* Phylloquinone biosynthesis, chorismate (+ phytyl-PP) => phylloquinol (M00932)

Enzymes
* demethylphylloquinol methyltransferase (EC 2.1.1.329)

Orthologs
* demethylphylloquinol methyltransferase (MENG, menG, K23095): Arabidopsis MENG
